Pathway: chlorophyll biosynthesis
Organism: Prochlorococcus marinus (strain MIT 9312)

Class: Porphyrin-containing compound metabolism

Member: Glutamyl-tRNA reductase, gene hemA (PMT9312_0776), UniProt Q31BA9, EC 1.2.1.70
  (S)-4-amino-5-oxopentanoate + tRNA(Glu) + NADP(+) = L-glutamyl-tRNA(Glu) + NADPH + H(+) [RHEA:12344]
  Evidence for the pathway: by sequence model
Member: Porphobilinogen deaminase, gene hemC (PMT9312_0496), UniProt Q31C38, EC 2.5.1.61
  4 porphobilinogen + H2O = hydroxymethylbilane + 4 NH4(+) [RHEA:13185]
  Cofactors: dipyrromethane
  Function: Tetrapolymerization of the monopyrrole PBG into the hydroxymethylbilane pre-uroporphyrinogen in several discrete steps.
  Evidence for the pathway: by sequence model
Member: Glutamate-1-semialdehyde 2,1-aminomutase, gene hemL (PMT9312_0484), UniProt Q31C50, EC 5.4.3.8
  (S)-4-amino-5-oxopentanoate = 5-aminolevulinate [RHEA:14265]
  Cofactors: pyridoxal 5'-phosphate
  Location: Cytoplasm
  Evidence for the pathway: by sequence model
